An enzyme

[Reaction]
phosphoenolpyruvate + N-acyl-D-mannosamine 6-phosphate + H2O = N-acylneuraminate 9-phosphate + phosphate

[Reactions in KEGG]
N-Acetylneuraminate 9-phosphate + Orthophosphate <=> N-Acetyl-D-mannosamine 6-phosphate + Phosphoenolpyruvate + H2O (R04435)
N-Acylneuraminate 9-phosphate + Orthophosphate <=> N-Acyl-D-mannosamine 6-phosphate + Phosphoenolpyruvate + H2O (R02769)

[Substrates]
phosphoenolpyruvate; N-acyl-D-mannosamine 6-phosphate; H2O

[Products]
N-acylneuraminate 9-phosphate; phosphate

[Pathways]
O-Antigen nucleotide sugar biosynthesis (map00541)
Metabolic pathways (map01100)

This enzyme is N-acylneuraminate-9-phosphate synthase.
EC 2.5.1.57
Class: Transferases > Transferring alkyl or aryl groups, other than methyl groups > Transferring alkyl or aryl groups, other than methyl groups (only sub-subclass identified to date)
Systematic name: phosphoenolpyruvate:N-acyl-D-mannosamine-6-phosphate 1-(2-carboxy-2-oxoethyl)transferase
Also called: N-acetylneuraminate 9-phosphate lyase; N-acetylneuraminate 9-phosphate sialic acid 9-phosphate synthase; N-acetylneuraminate 9-phosphate synthetase; N-acylneuraminate-9-phosphate pyruvate-lyase (pyruvate-phosphorylating); sialic acid 9-phosphate synthetase

[Comment]
Acts on N-glycoloyl and N-acetyl-derivatives.

[Orthologs]
sialic acid synthase (NANS, SAS, K05304): human NANS

[History]
EC 2.5.1.57 created 1972 as EC 4.1.3.20, transferred 2002 to EC 2.5.1.57

[References]
ROSEMAN S et al. Enzymatic synthesis of sialic acid 9-phosphates. Proc Natl Acad Sci U S A 47:958-61 (1961) PMID:13743311
Watson DR et al. The sialic acids. 8. Sialic acid 9-phosphate synthetase. J Biol Chem 241:5627-36 (1966) PMID:5928202
Nakata D et al. Molecular cloning and expression of the mouse N-acetylneuraminic acid 9-phosphate synthase which does not have deaminoneuraminic acid (KDN) 9-phosphate synthase activity. Biochem Biophys Res Commun 273:642-8 (2000) PMID:10873658
